Identification of novel inhibitory metabolites and impact verification on growth and protein synthesis in mammalian cells
Identification of novel inhibitory metabolites and impact verification on growth and protein synthesis in mammalian cells. Bingyu Kuang, et al. Metab Eng Commun. 2021 Dec;13:e00182. PMC8427323, F4

[PRINT IN COLOR] Metabolites Generation Pathway and Metabolic Network Mapping in Mammalian Systems. Mapping of identified metabolites and their pathway of generation to CHO metabolic network. (For interpretation of the references to color in this figure legend, the reader is referred to the Web version of this article.)
